A lipid-related gene of Homo sapiens (LIPID MAPS Proteome Database).

EC Number: 2.5.1.26
Summary: This gene is a member of the FAD-binding oxidoreductase/transferase type 4 family. It encodes a protein that catalyzes the second step of ether lipid biosynthesis in which acyl-dihydroxyacetonephosphate (DHAP) is converted to alkyl-DHAP by the addition of a long chain alcohol and the removal of a long-chain acid anion. The protein is localized to the inner aspect of the peroxisomal membrane and requires FAD as a cofactor. Mutations in this gene have been associated with rhizomelic chondrodysplasia punctata, type 3 and Zellweger syndrome. [provided by RefSeq, Jul 2008]
Catalytic Activity: 1-acyl-glycerone 3-phosphate + a long-chain alcohol = an alkyl-glycerone 3-phosphate + a long-chain acid anion.
Cofactor: Name=FAD; Xref=ChEBI
Disease: Rhizomelic chondrodysplasia punctata 3 (RCDP3) [MIM
Function: Catalyzes the exchange of an acyl for a long-chain alkyl group and the formation of the ether bond in the biosynthesis of ether phospholipids.
Pathway: Glycerolipid metabolism; ether lipid biosynthesis.
Similarity: Belongs to the FAD-binding oxidoreductase/transferase type 4 family.
Similarity: Contains 1 FAD-binding PCMH-type domain.
Subcellular Location: Peroxisome membrane. Note=Localized to the inner aspect of the peroxisomal membrane.
Subunit: Homodimer.
KEGG pathways: Ether lipid metabolism; Peroxisome
Reactome pathways: Plasmalogen biosynthesis
GO function: alkylglycerone-phosphate synthase activity (IDA); FAD binding (ISS); UDP-N-acetylmuramate dehydrogenase activity (IEA)
GO process: cellular lipid metabolic process (TAS); ether lipid biosynthetic process (ISS); lipid biosynthetic process (IDA); small molecule metabolic process (TAS)
GO component: intracellular membrane-bounded organelle (IDA); membrane (IDA); mitochondrion (IDA); nucleolus (IDA); peroxisomal matrix (TAS); peroxisomal membrane (IDA); peroxisome (IDA)
Domains: Alkyldihydroxyacetonephosphate synthase; CO dehydrogenase flavoprotein-like, FAD-binding, subdomain 2; FAD linked oxidase, N-terminal; FAD-binding, type 2; FAD-binding, type 2, subdomain 1; FAD-linked oxidase, C-terminal; FAD-linked oxidase-like, C-terminal

The entry described above is AGPS, alkylglycerone phosphate synthase (Homo sapiens).